Reaction: Dimethylallyl diphosphate <-> Diphosphate + Isoprene (SABIO-RK)
Pathways: Biosynthesis of secondary metabolites; Terpenoid backbone biosynthesis
KEGG Reaction: R08199

Pueraria montana: isoprene synthase (EC 4.2.3.27).
  Dimethylallyl diphosphate => Diphosphate + Isoprene; rate law Hill Cooperativity; recombinant; pH 8, 35 °C; concentration(Dimethylallyl diphosphate) 0 to 0.016 M, Hill coefficient(Dimethylallyl diphosphate) 4.1, kcat 0.088 s^-1, Vmax 1.25e-06 mol s^-1 g^-1, S_half(Dimethylallyl diphosphate) 0.0077 M